Operon: malT
Organism: Escherichia coli K-12 MG1655
Source: RegulonDB 14.5
Location: 3553085-3555790, forward strand
Promoter sequences: the transcription start is the capital letter

Genes in order:
1. malT (b3418): DNA-binding transcriptional activator MalT

Transcription units:
- malT, from promoter malTp (sigma70), start -61 from malT, sequence cagacacataaaaaaacgtcatcgcttgcattagaaaggtttctggccgaccttataaccAttaattacgaagcgcaaaaa; activated by Lrp, CRP-cyclic-AMP; repressed by Mlc; ends at a mapped terminator. Weak evidence, PMID 3015733, 2693596, 20595230.
